Organism: Vibrio atlanticus (strain LGP32) (Vibrio splendidus (strain Mel32))

Sub-pathway: D-glyceraldehyde 3-phosphate and glycerone phosphate from D-glucose
Step 2 of 4: Glucose-6-phosphate isomerase, gene pgi (VS_0288), UniProt B7VI73, EC 5.3.1.9
  alpha-D-glucose 6-phosphate = beta-D-fructose 6-phosphate [RHEA:11816]
  Location: Cytoplasm
  Evidence for the pathway: by sequence model

Sub-pathway: pyruvate from D-glyceraldehyde 3-phosphate
Step 3 of 5: 2,3-bisphosphoglycerate-independent phosphoglycerate mutase, gene gpmI (VS_0235), UniProt B7VHQ4, EC 5.4.2.12
  (2R)-2-phosphoglycerate = (2R)-3-phosphoglycerate [RHEA:15901]
  Cofactors: Mn(2+)
  Function: Catalyzes the interconversion of 2-phosphoglycerate and 3-phosphoglycerate.
  Evidence for the pathway: by sequence model

Pathway: glycolysis (carbohydrate degradation) in Vibrio atlanticus (strain LGP32) (Vibrio splendidus (strain Mel32)).
